abhd12 (ZFIN:ZDB-GENE-060929-268)
Organism: Danio rerio
Type: Gene Ontology causal activity model

Annotated activities:
- abhd12 acts causally upstream of or within myelination [mutant phenotype: PMID 27890673]
- abhd12 acts causally upstream of or within posterior lateral line neuromast development [mutant phenotype: PMID 27890673]
- abhd12 acts causally upstream of or within anterior lateral line development [mutant phenotype: PMID 27890673]
- abhd12 acts causally upstream of or within retina layer formation [mutant phenotype: PMID 27890673]
- abhd12 acts causally upstream of or within swimming behavior [mutant phenotype: PMID 27890673]
- abhd12 acts causally upstream of or within camera-type eye development [mutant phenotype: PMID 27890673]